Organism: Syntrophomonas wolfei subsp. wolfei (strain DSM 2245B / Goettingen)

Sub-pathway: malonyl-CoA from acetyl-CoA
Step 1 of 1: Acetyl-coenzyme A carboxylase carboxyl transferase subunit alpha, gene accA (Swol_1845), UniProt Q0AVW1, EC 2.1.3.15
  N(6)-carboxybiotinyl-L-lysyl-[protein] + acetyl-CoA = N(6)-biotinyl-L-lysyl-[protein] + malonyl-CoA [RHEA:54728]
  Location: Cytoplasm
  Function: Component of the acetyl coenzyme A carboxylase (ACC) complex. First, biotin carboxylase catalyzes the carboxylation of biotin on its carrier protein (BCCP) and then the CO(2) group is transferred by the carboxyltransferase to acetyl-CoA to form malonyl-CoA.
  Evidence for the pathway: by sequence model
Step 1 of 1: Acetyl-coenzyme A carboxylase carboxyl transferase subunit beta, gene accD (Swol_1846), UniProt Q0AVW0, EC 2.1.3.15
  N(6)-carboxybiotinyl-L-lysyl-[protein] + acetyl-CoA = N(6)-biotinyl-L-lysyl-[protein] + malonyl-CoA [RHEA:54728]
  Cofactors: Zn(2+)
  Location: Cytoplasm
  Evidence for the pathway: by sequence model

Pathway: malonyl-CoA biosynthesis (lipid metabolism) in Syntrophomonas wolfei subsp. wolfei (strain DSM 2245B / Goettingen).
